Organism: Magnetococcus marinus (strain ATCC BAA-1437 / JCM 17883 / MC-1)

Sub-pathway: CoA from (R)-pantothenate
Step 1 of 5: Type III pantothenate kinase, gene coaX (Mmc1_1477), UniProt A0L7P3, EC 2.7.1.33
  (R)-pantothenate + ATP = (R)-4'-phosphopantothenate + ADP + H(+) [RHEA:16373]
  Cofactors: NH4(+), K(+)
  Location: Cytoplasm
  Function: Catalyzes the phosphorylation of pantothenate (Pan), the first step in CoA biosynthesis.
  Evidence for the pathway: by sequence model

Pathway: coenzyme A biosynthesis (cofactor biosynthesis) in Magnetococcus marinus (strain ATCC BAA-1437 / JCM 17883 / MC-1).
